CDK3 (Homo sapiens): relations recorded in Comparative Toxicogenomics Database
Pathway Commons computed the links between genes from records about chemicals. Many just mean that two genes share a chemical or a treatment in the cited papers.

CDK3 has its expression controlled by NOG [PMID 27188386].
CDK3 is affected by Aflatoxin B2 alpha [PMID 30157460]; Aroclor 1254 [PMID 16934159]; Arsenic [PMID 25304211]; CGP 52608 [PMID 28238834]; N(alpha)-methyl-L-tryptophan [PMID 31054353]; N-methyl-4-phenylpyridinium [PMID 12710931]; acetylsalicylic acid [PMID 11906190]; acrylamide [PMID 32763439]; belinostat [PMID 27188386]; benzo[a]pyrene [PMID 27901495, 30157460, 32234424]; cisplatin [PMID 27392435]; dorsomorphin [PMID 27188386]; entinostat [PMID 27188386]; p-chloromercuribenzoic acid [PMID 27188386]; reactive oxygen species [PMID 25800948]; ritonavir [PMID 19386116]; sulindac [PMID 11906190]; valproic acid [PMID 23179753, 25979313, 27188386, 29154799]; vorinostat [PMID 27188386].
CDK3 is in a complex with RORA.